Overview of the model reconstruction process
Metabolic model integration of the bibliome, genome, metabolome and reactome of Aspergillus niger. Mikael Rørdam Andersen, et al. Mol Syst Biol. 2008;4:178-178. PMC2290933, F8

Overview of the model reconstruction process. Pathway addition was based on the reported presence of products and/or enzyme activities reported for A. niger. This was supplemented with enzymes reported present in other aspergilli. Pathway databases (KEGG) were used where possible to fill gaps in pathways. If necessary, reactions were inferred to close the remaining gaps. Finally, ORFs were connected to reactions using the CBS 513.88 sequence annotation. No new reactions were added based solely on sequence information.
